Organism: Homo sapiens
EC: 6.2.1.2
Location: Mitochondrion (Potential)
General function: Involved in catalytic activity
Domains: AMP-binding (PF00501)

Associated metabolites:
Guanosine triphosphate; Magnesium; Palmityl-CoA; Heptadecanoyl CoA; Stearoyl-CoA; Eicosanoyl-CoA; Acetyl-CoA; Propionyl-CoA; Butyryl-CoA; Pentanoyl-CoA; Heptanoyl-CoA; Octanoyl-CoA; Nonanoyl-CoA; Decanoyl-CoA (n-C10:0CoA); Undecanoyl-CoA; Lauroyl-CoA; Tetracosanoyl-CoA; Crotonoyl-CoA; Glutaconyl-CoA; trans-2-Hexenoyl-CoA; (2E)-Octenoyl-CoA; (2E)-Decenoyl-CoA; (2E)-Tetradecenoyl-CoA; 3Z-dodecenoyl-CoA; (2E)-Dodecenoyl-CoA; Isobutyryl-CoA; 2-Methylhexanoyl-CoA; Isovaleryl-CoA; Pristanoyl-CoA; Butyric acid; Valeric acid; Caproic acid; Heptanoic acid; Pelargonic acid; Undecanoic acid; 2-Methylbutyryl-CoA; Acrylyl-CoA; (2E)-Hexadecenoyl-CoA; trans-Octadec-2-enoyl-CoA; Hexanoyl-CoA; Lipoyl-GMP; Adenosine triphosphate; Coenzyme A; Adenosine monophosphate; Pyrophosphate

Gene Ontology:
Biological process: fatty acid metabolic process
Cellular component: mitochondrion
Function: catalytic activity
Molecular function: GTP binding; metal ion binding; ATP binding; butyrate-CoA ligase activity
Process: metabolic process

References:
PMID 14702039, PMID 15489334, PMID 15164054

Protein: Acyl-coenzyme A synthetase ACSM6, mitochondrial (gene ACSM6, UniProt Q6P461, HMDBP08299, locus 10q23.33)